Reaction: O-(S-3R-hydroxyoctadecanoylpantetheine-4'-phosphoryl)-L-serine residue (MNXM12849) = O-(S-2E-octadecenoylpantetheine-4'-phosphoryl)-L-serine residue (MNXM728717) + H2O (WATER)
Mass and charge balanced.
Compounds:
- O-(S-3R-hydroxyoctadecanoylpantetheine-4'-phosphoryl)-L-serine residue (MNXM12849; chebi:78488), C32H59N3O10PS*2, charge -1, SMILES [*]N[C@@H](COP(=O)([O-])OCC(C)(C)[C@@H](O)C(=O)NCCC(=O)NCCSC(=O)C[C@H](O)CCCCCCCCCCCCCCC)C([*])=O
- O-(S-2E-octadecenoylpantetheine-4'-phosphoryl)-L-serine residue (MNXM728717; chebi:78489), C32H57N3O9PS*2, charge -1, SMILES [*]N[C@@H](COP(=O)([O-])OCC(C)(C)[C@@H](O)C(=O)NCCC(=O)NCCSC(=O)/C=C/CCCCCCCCCCCCCCC)C([*])=O
- H2O (WATER; mnx:WATER), H2O, charge 0, SMILES [H]O[H]

The same reaction in each source database:
- MetaCyc: a (3R)-3-hydroxyoctadecanoyl-[acp domain within a fatty acid synthase] => a (2E)-octadec-2-enoyl-[acp domain within a fatty acid synthase] + H2O
- MetaCyc: a (3R)-3-hydroxyoctadecanoyl-[acp] => a (2E)-octadec-2-enoyl-[acp] + H2O

Names: fatty-acyl-CoA synthase system; 3-hydroxyacyl-[acyl-carrier-protein] dehydratase
EC numbers: 2.3.1.86 (fatty-acyl-CoA synthase system); 4.2.1.59 (3-hydroxyacyl-[acyl-carrier-protein] dehydratase)
Source identifiers: MetaCyc RXN-20770, MetaCyc RXN-9634
MetaNetX MNXR122912
